7-cyano-7-deazaguanine biosynthesis in Citrifermentans bemidjiense (strain ATCC BAA-1014 / DSM 16622 / JCM 12645 / Bem) (Geobacter bemidjiensis)

Class: Purine metabolism

Member: 7-cyano-7-deazaguanine synthase, gene queC (Gbem_3693), UniProt B5EDQ7, EC 6.3.4.20
  7-carboxy-7-carbaguanine + NH4(+) + 2 ATP => 7-cyano-7-carbaguanine + 2 AMP + 2 diphosphate + 2 H(+) [RHEA:27982]
  7-carboxy-7-carbaguanine + ATP + H(+) => 7-carboxyadenylyl-7-carbaguanine + diphosphate [RHEA:85175]
  7-carboxyadenylyl-7-carbaguanine + NH4(+) => 7-amido-7-carbaguanine + AMP + 2 H(+) [RHEA:85179]
  7-amido-7-carbaguanine + ATP => 7-iminomethyladenylyl-7-carbaguanine + diphosphate [RHEA:85183]
  7-iminomethyladenylyl-7-carbaguanine => 7-cyano-7-carbaguanine + AMP + H(+) [RHEA:85187]
  Cofactors: Zn(2+)
  Function: Catalyzes the ATP-dependent conversion of 7-carboxy-7-deazaguanine (CDG) to 7-cyano-7-deazaguanine (preQ(0)).
  Evidence for the pathway: by sequence model
